Pathway figure: Relationship between estimated desaturase enzyme activity and metabolic syndrome in a longitudinal study
Paper: Relationship between estimated desaturase enzyme activity and metabolic syndrome in a longitudinal study. Inés Domínguez-López, et al. Front Nutr. 2022;9:991277. PMC9643862, F1
Possible Homo sapiens genes, matched automatically to the figure's text: PUM3, TIMP1, FADS2, FADS1, POLR3A, SCD

Caption: Fatty acid synthetic pathway. PUFA, polyunsaturated fatty acids; D6D, D6 desaturase; D5D, D5 desaturase; EPA, eicosapentaenoic acid; DPA, docosapentaenoic acid; DHA, docosahexaenoic acid; AA, arachidonic acid; SFA, saturated fatty acids; SCD, stearoyl coenzyme A desaturase.
